Curated chemical-gene interactions, Comparative Toxicogenomics Database
Organism: Canis lupus familiaris

Effects on cell and tissue processes:
- aristolochic acid I inhibits the reaction [the compound affects cellular calcium ion homeostasis], in Madin Darby Canine Kidney Cells (PMID 10455302)
- the compound affects cellular calcium ion homeostasis, in Madin Darby Canine Kidney Cells (PMID 10455302)
- PCA 4248 inhibits the reaction [the compound affects cellular calcium ion homeostasis], in Madin Darby Canine Kidney Cells (PMID 10455302)
- Propranolol inhibits the reaction [the compound affects cellular calcium ion homeostasis], in Madin Darby Canine Kidney Cells (PMID 10455302)
- the compound inhibits the reaction [Carbonyl Cyanide m-Chlorophenyl Hydrazone affects mitochondrial calcium ion homeostasis], in Madin Darby Canine Kidney Cells (PMID 10455302)

Compound: edelfosine (MeSH C026659)
